MNXR199575: reaction in the MetaNetX namespace

Reaction: diphosphate + (L-valyl)adenylate = L-valine + H(+) + ATP
Mass and charge balanced.

The same reaction in each source database:
- MetaCyc RXN-22838: L-valine + ATP + H+ => (L-valyl)adenylate + diphosphate
